A lipid-related gene of Drosophila melanogaster (LIPID MAPS Proteome Database).

Function: Mediates GPI anchoring in the endoplasmic reticulum, by replacing a protein's C-terminal GPI attachment signal peptide with a pre-assembled GPI. During this transamidation reaction, the GPI transamidase forms a carbonyl intermediate with the substrate protein (By similarity).
Pathway: Glycolipid biosynthesis; glycosylphosphatidylinositol- anchor biosynthesis.
Similarity: Belongs to the peptidase C13 family.
GO function: cysteine-type endopeptidase activity (IEA); GPI-anchor transamidase activity (ISS)
GO process: attachment of GPI anchor to protein (IEA)
GO component: GPI-anchor transamidase complex (ISS)
Domains: GPI-anchor transamidase; Peptidase C13, legumain

Name of this entry: CG4406, CG4406 gene product from transcript CG4406-RA (Drosophila melanogaster).